# The Putative Cholesterol Transporter (Start1) Family (TC 9.B.64)

Transporter Classification Database family. Class 9: Incompletely Characterized Transport Systems; subclass 9.B: Putative transport proteins. 4 transport systems.

9.B.64.1.1  The metastatic lymph node-64 (MLN-64; MLN64; STARD3; CAB1) protein mediates endosomal cholesterol transport to mitochondria and the plasma membrane (Kennedy et al. 2014). It has been implicated in toxin-induced resistance. Down-regulation of MLN64 in Niemann-Pick C1 deficient cells decreased mitochondrial cholesterol content, suggesting that MLN64 functions independently of NPC1 (Balboa et al. 2017), and overexpression increases the mitochondrial cholesterol content and decreases the mitochondrial glutathione content, leading to mitochondrial dysfunction (Balboa et al. 2017). STARD3 is a key protein in the cholesterol movement in cancer cells (Asif et al. 2021). STARD3 is also a lutein- and zeaxanthin (carotenoid)-binding protein (Arunkumar et al. 2020).
Example: MLN-64 of Homo sapiens (Q14849) [Animals]
Substrates: cholesterol
OMIM: 607048
PMIDs: 7490069, 9270027, 15489334, 10802740, 11053434

9.B.64.1.2  The Start1 protein (putative cholesterol transporter)AnimalsStart1 protein of Drosophila melanogaster (AAR19767)
Substrates: cholesterol
PMIDs: 10731132, 12537572, 14745013

9.B.64.1.3  STARD3 N-terminal-like protein, STARD3NL (MENTHO) of 234 aas and 3 TMSs. MLN64 (metastatic lymph node 64) and MENTHO (MLN64 N-terminal homologue) are two late-endosomal proteins that share a conserved region of four transmembrane helices with three short intervening loops called the MENTAL domain (MLN64 N-terminal domain) (Alpy and Tomasetto 2006). This domain mediates MLN64 and MENTHO homo- and hetero-interactions, targets both proteins to late endosomes and binds cholesterol in vivo. In addition to the MENTAL domain, MLN64 contains a cholesterol-specific START domain [StAR (steroidogenic acute regulatory protein)-related lipid transfer domain]. The START domain is a protein module of approx. 210 residues that binds lipids, including sterols, and is present in 15 distinct proteins in mammals. Thus MLN64 and MENTHO define discrete cholesterol-containing subdomains within the membrane of late endosomes where they may function in cholesterol transport. The MENTAL domain might serve to maintain cholesterol at the membrane of late endosomes prior to its shuttle to cytoplasmic acceptor(s) through the START domain (Alpy and Tomasetto 2006).
Example: STARD3NL of Homo sapiens
Substrates: cholesterol

9.B.64.1.4  
Substrates: cholesterol, sterol